KDO(2)-lipid A biosynthesis in Escherichia coli (strain K12)

Class: Glycolipid biosynthesis

Sub-pathway: KDO(2)-lipid A from CMP-3-deoxy-D-manno-octulosonate and lipid IV(A)
Step 1 of 4: 3-deoxy-D-manno-octulosonic acid transferase, gene waaA (b3633), UniProt P0AC75, EC 2.4.99.12, 2.4.99.13
  lipid IVA (E. coli) + CMP-3-deoxy-beta-D-manno-octulosonate = alpha-Kdo-(2->6)-lipid IVA (E. coli) + CMP + H(+) [RHEA:28066] PMID:10951204, PMID:1577828
  alpha-Kdo-(2->6)-lipid IVA (E. coli) + CMP-3-deoxy-beta-D-manno-octulosonate = alpha-Kdo-(2->4)-alpha-Kdo-(2->6)-lipid IVA (E. coli) + CMP + H(+) [RHEA:28062] PMID:10951204, PMID:1577828
  Regulation: Catalytic activity is inhibited by the antibiotic polymixin B and by Re endotoxin.
  Location: Cell inner membrane; Single-pass membrane protein; Cytoplasmic side
  Evidence for the pathway: experimental (PMID:1577828)
Step 2 of 4: 3-deoxy-D-manno-octulosonic acid transferase, gene waaA (b3633), UniProt P0AC75, EC 2.4.99.12, 2.4.99.13
  lipid IVA (E. coli) + CMP-3-deoxy-beta-D-manno-octulosonate = alpha-Kdo-(2->6)-lipid IVA (E. coli) + CMP + H(+) [RHEA:28066] PMID:10951204, PMID:1577828
  alpha-Kdo-(2->6)-lipid IVA (E. coli) + CMP-3-deoxy-beta-D-manno-octulosonate = alpha-Kdo-(2->4)-alpha-Kdo-(2->6)-lipid IVA (E. coli) + CMP + H(+) [RHEA:28062] PMID:10951204, PMID:1577828
  Regulation: Catalytic activity is inhibited by the antibiotic polymixin B and by Re endotoxin.
  Location: Cell inner membrane; Single-pass membrane protein; Cytoplasmic side
  Function: Involved in lipopolysaccharide (LPS) biosynthesis. Catalyzes the transfer of two 3-deoxy-D-manno-octulosonate (Kdo) residues from CMP-Kdo to lipid IV(A), the tetraacyldisaccharide-1,4'-bisphosphate precursor of lipid A.
  Evidence for the pathway: experimental (PMID:1577828)
Step 3 of 4: Lipid A biosynthesis lauroyltransferase, gene lpxL (b1054), UniProt P0ACV0, EC 2.3.1.241
  dodecanoyl-[ACP] + alpha-Kdo-(2->4)-alpha-Kdo-(2->6)-lipid IVA (E. coli) = alpha-Kdo-(2->4)-alpha-Kdo-(2->6)-(dodecanoyl)-lipid IVA (E. coli) + holo-[ACP] [RHEA:28442] PMID:18656959
  Location: Cell inner membrane; Single-pass membrane protein
  Evidence for the pathway: experimental (PMID:18656959, PMID:2203778, PMID:8662613)
Step 4 of 4: Lipid A biosynthesis myristoyltransferase, gene lpxM (b1855), UniProt P24205, EC 2.3.1.243
  alpha-Kdo-(2->4)-alpha-Kdo-(2->6)-(dodecanoyl)-lipid IVA (E. coli) + tetradecanoyl-[ACP] = alpha-Kdo-(2->4)-alpha-Kdo-(2->6)-lipid A (E. coli) + holo-[ACP] [RHEA:28438] PMID:9099672
  (9Z)-hexadecenoyl-(Kdo)2-lipid IVA (E. coli) + tetradecanoyl-[ACP] = ((9Z)-hexadecenoyl-tetradecanoyl)-(Kdo)2-lipid A + holo-[ACP] [RHEA:28434] PMID:10092655
  Location: Cell inner membrane; Single-pass membrane protein
  Function: Catalyzes the transfer of myristate from myristoyl-[acyl-carrier-protein] (ACP) to Kdo(2)-(lauroyl)-lipid IV(A) to form Kdo(2)-lipid A. Can probably also catalyze the transfer of myristate to Kdo(2)-(palmitoleoyl)-lipid IV(A) to form the cold-adapted Kdo(2)-lipid A. In vitro, can acylate Kdo(2)-lipid IV(A), but acylation of (KDO)2-(lauroyl)-lipid IV(A) is about 100 times faster. In vitro, can use lauroyl-ACP but displays a slight kinetic preference for myristoyl-ACP.
  Evidence for the pathway: experimental (PMID:9099672, PMID:10092655)
